# Thalicsessine
KEGG compound C08714
Also called: 21-(2-Hydroxyethyl)-6,21-secohetisan-6,11,19-trione

[Properties]
* Formula: C22H27NO4
* Exact mass: 369.1940
* Mol weight: 369.45

[Classification]
* Phytochemical compounds > Alkaloids > Alkaloids derived by amination reactions > Terpenoid alkaloids

[Cross-references]
* CAS: 113807-86-6
* PubChem: 10907
* KNApSAcK: C00001670
* NIKKAJI: J2.766.805D
